MNXR165045: reaction in the MetaNetX namespace

Reaction: FADH2 + 3 H(+) + 2-chloro-6-hydroxy-1,4-benzoquinone = FAD + 6-Chlorobenzene-1,2,4-triol
Mass and charge balanced.
Compounds:
- FADH2 (MNXM1105762; chebi:58307), C27H33N9O15P2, charge -2, SMILES CC1=CC2=C(C=C1C)N(C[C@H](O)[C@H](O)[C@H](O)COP(=O)([O-])OP(=O)([O-])OC[C@H]1O[C@@H](N3C=NC4=C3N=CN=C4N)[C@H](O)[C@@H]1O)C1=C(N2)C(=O)NC(=O)N1
- H(+) (MNXM1; mnx:PROTON), H, charge 1, SMILES [H+]
- 2-chloro-6-hydroxy-1,4-benzoquinone (MNXM819484; chebi:147300), C6H2ClO3, charge -1, SMILES O=C1C=C([O-])C(=O)C(Cl)=C1
- FAD (MNXM1364149; chebi:57692), C27H33N9O15P2, charge 0, SMILES CC1=CC2=C(C=C1C)N(C[C@H](O)[C@H](O)[C@H](O)COP(=O)(O)OP(=O)(O)OC[C@H]1O[C@@H](N3C=NC4=C3N=CN=C4N)[C@H](O)[C@@H]1O)C1=NC(=O)NC(=O)C1=N2
- 6-Chlorobenzene-1,2,4-triol (MNXM5023; chebi:2177), C6H5ClO3, charge 0, SMILES OC1=CC(O)=C(O)C(Cl)=C1

The same reaction in each source database:
- MetaCyc RXN-20724: 2-chlorobenzene-1,4,6-triol + FAD + H+ <= 2-chloro-6-hydroxy-1,4-benzoquinone + FADH2
